# Nitrate Reduction VIII (SMP0002104, PW002092)

Organism: Escherichia coli
Category: Metabolite Pathway / Metabolic

## Reactions
1. 4 Hydrogen Ion [Cytosol] + NADH [Cytosol] + 2 Hydrogen Ion [Cytosol] + "a menaquinone" [Inner Membrane] => 4 Hydrogen Ion [Periplasmic Space] + NAD [Cytosol] + Hydrogen Ion [Cytosol] + "a menaquinol" [Inner Membrane]; catalyst: NADH:quinone oxidoreductase I (nuoA, nuoF, nuoL, nuoE, nuoN, nuoK, nuoI, nuoM, nuoG, nuoC, nuoB, nuoH, nuoJ) in Inner Membrane; EC 1.6.99.5
2. Nitrate [Cytosol] + 2 Hydrogen Ion [Cytosol] + "a menaquinol" [Inner Membrane] => Nitrite [Cytosol] + Water [Cytosol] + 2 Hydrogen Ion [Periplasmic Space] + "a menaquinone" [Inner Membrane]; catalyst: Nitrate Reductase (narZ, narJ, narY, narV, napB, narG, narW, napA, narI, narH) in Inner Membrane

## Proteins
cytochrom c550 subunit nitrate reductase (napB, P0ABL3); NADH-quinone oxidoreductase subunit F (nuoF, P31979); Respiratory nitrate reductase 1 alpha chain (narG, P09152); Respiratory nitrate reductase 2 alpha chain (narZ, P19319); Respiratory nitrate reductase 2 beta chain (narY, P19318); Probable nitrate reductase molybdenum cofactor assembly chaperone NarW (narW, P19317); NADH-quinone oxidoreductase subunit B (nuoB, P0AFC7); NADH-quinone oxidoreductase subunit A (nuoA, P0AFC3); Respiratory nitrate reductase 2 gamma chain (narV, P0AF32); Respiratory nitrate reductase 1 gamma chain (narI, P11350); Respiratory nitrate reductase 1 beta chain (narH, P11349); Periplasmic nitrate reductase (napA, P33937); NADH-quinone oxidoreductase subunit K (nuoK, P0AFE4); NADH-quinone oxidoreductase subunit L (nuoL, P33607); NADH-quinone oxidoreductase subunit J (nuoJ, P0AFE0); NADH-quinone oxidoreductase subunit G (nuoG, P33602); NADH-quinone oxidoreductase subunit C/D (nuoC, P33599); NADH-quinone oxidoreductase subunit I (nuoI, P0AFD6); NADH-quinone oxidoreductase subunit H (nuoH, P0AFD4); NADH-quinone oxidoreductase subunit E (nuoE, P0AFD1); NADH-quinone oxidoreductase subunit N (nuoN, P0AFF0); NADH-quinone oxidoreductase subunit M (nuoM, P0AFE8); Nitrate reductase molybdenum cofactor assembly chaperone NarJ (narJ, P0AF26)

## Metabolites
"a menaquinol"; "a menaquinone"; Hydrogen Ion; NAD; NADH; Nitrate; Nitrite; Water

## Description
NADH dehydrogenase and nitrate reductase can form the anaerobic respiratory chain that can be used for transferring electrons from NADH to nitrate with proton-motive force across cytoplasmic membrane. In E. coli K-12, NDH-I and NDH-II is the two energy conserving NADH dehydrogenases that do not contribute to proton gradient; but both of the enzymes are involved in anaerobic nitrate respiration. NDH-I might be acted as proton pump for translocating 4H+ per NADH oxidised (2e-). In E. coli K-12, there are also two energy conserving (H+/e- = 1) nitrate reductases (nitrate reductase A (NRA) and nitrate reductase Z (NRZ)). Nitrate reductase A can express under the condition of high levels of nitrate in environment; while the expression of nitrate reductase Z doesn't depend on nitrate levels or anaerobiosis. Nitrate and hydrogen atom will be catalyzed to form nitrite and water during nitrate reduction.

## References
PMID 8892824, PMID 7690854, PMID 9205837, PMID 9278503, PMID 8366049, PMID 8157582